Regulon: kstR regulon
Organism: Mycobacterium tuberculosis H37Rv
Source: Abasy Atlas
Regulator gene: HTH-type transcriptional regulator KstR

Activated targets (1):
- kstR, HTH-type transcriptional regulator KstR: weak evidence

Repressed targets (34):
- hsaE, hydratase: weak evidence
- Rv1204c, hypothetical protein: weak evidence
- Rv3631, transferase: weak evidence
- hsaA, flavin-dependent monooxygenase oxygenase subunit HsaA: weak evidence
- Rv1894c, hypothetical protein: weak evidence
- trmI, tRNA (adenine(58)-N(1))-methyltransferase: weak evidence
- pimE, polyprenol-phosphate-mannose-dependent alpha-(1-2)-phosphatidylinositol pentamannoside mannosyltransferase: weak evidence
- echA19, enoyl-CoA hydratase EchA19: weak evidence
- fadD19, long-chain-fatty-acid--CoA ligase FadD19: weak evidence
- hemB, delta-aminolevulinic acid dehydratase: weak evidence
- Rv3528c, hypothetical protein: weak evidence
- Rv0687, NAD-dependent oxidoreductase: weak evidence
- kshA, 3-ketosteroid-9-alpha-hydroxylase oxygenase subunit: weak evidence
- kstD, 3-oxosteroid 1-dehydrogenase: weak evidence
- Rv0940c, oxidoreductase: weak evidence
- pks6, membrane bound polyketide synthase: weak evidence
- Rv2556c, hypothetical protein: weak evidence
- fadD8, fatty-acid--CoA ligase FadD8: weak evidence
- Rv1913, hypothetical protein: weak evidence
- Rv1628c, hypothetical protein: weak evidence
- sugB, sugar ABC transporter permease SugB: weak evidence
- log, hypothetical protein: weak evidence
- fadB5, oxidoreductase FadB: weak evidence
- Rv3531c, hypothetical protein: weak evidence
- Rv0953c, oxidoreductase: weak evidence
- Rv2799, membrane protein: weak evidence
- Rv0257, hypothetical protein: weak evidence
- narI, nitrate reductase subunit gamma: weak evidence
- purD, phosphoribosylamine--glycine ligase: weak evidence
- narG, nitrate reductase subunit alpha: weak evidence
- parD1, antitoxin ParD1: weak evidence
- Rv3521, hypothetical protein: weak evidence
- Rv3371, diacyglycerol O-acyltransferase: weak evidence
- fadA5, acetyl-CoA acetyltransferase FadA: weak evidence

Targets with no stated sign (121):
- cyp143, cytochrome P450 Cyp143: weak evidence
- Rv2632c, hypothetical protein: weak evidence
- moxR2, methanol dehydrogenase transcriptional regulator MoxR: weak evidence
- Rv3632, membrane protein: weak evidence
- Rv0139, oxidoreductase: weak evidence
- fadB, fatty oxidation protein FadB: weak evidence
- PPE7, PPE family protein PPE7: weak evidence
- Rv3814c, acyltransferase: weak evidence
- kgtP: weak evidence
- Rv1158c, hypothetical protein: weak evidence
- Rv2563, glutamine ABC transporter permease: weak evidence
- Rv2562: weak evidence
- Rv2565, NTE family protein: weak evidence
- mce3R, transcriptional repressor Mce3R: weak evidence
- ctpB, cation-transporter P-type ATPase B: weak evidence
- Rv1019, transcriptional regulator: weak evidence
- Rv3740c, diacyglycerol O-acyltransferase: weak evidence
- Rv3485c, short-chain type dehydrogenase/reductase: weak evidence
- Rv2578c, hypothetical protein: weak evidence
- Rv1339, hypothetical protein: weak evidence
- ppe36, PPE family protein PPE36: weak evidence
- mctB, copper transporter MctB: weak evidence
- mbtL, acyl carrier protein MbtL: weak evidence
- Rv3780, hypothetical protein: weak evidence
- glmU, bifunctional UDP-N-acetylglucosamine pyrophosphorylase/glucosamine-1-phosphate N-acetyltransferase: weak evidence
- dnaE2, error-prone DNA polymerase: weak evidence
- nuoF, NADH-quinone oxidoreductase subunit F: weak evidence
- nuoG, NADH-quinone oxidoreductase subunit G: weak evidence
- ggtA, bifunctional cephalosporin acylase/gamma-glutamyltranspeptidase: weak evidence
- Rv2347c, ESAT-6 like protein EsxP: weak evidence
- celA2a: weak evidence
- Rv1435c, hypothetical protein: weak evidence
- Rv1986, amino-acid transporter: weak evidence
- mazE1, antitoxin MazE1: weak evidence
- espA, ESX-1 secretion-associated protein EspA: weak evidence
- fdxD, ferredoxin FdxD: weak evidence
- pks5, polyketide synthase: weak evidence
- mce1C, Mce family protein Mce1C: weak evidence
- fadE26, acyl-CoA dehydrogenase FadE26: weak evidence
- glnA2, glutamine synthetase: weak evidence
- cyp135A1, cytochrome P450 Cyp135A1: weak evidence
- Rv0104, hypothetical protein: weak evidence
- Rv3839, hypothetical protein: weak evidence
- vapB48, antitoxin VapB48: weak evidence
- Rv3027c, GCN5-like N-acetyltransferase: weak evidence
- mycP1, membrane-anchored mycosin: weak evidence
- acn, iron-regulated aconitate hydratase: weak evidence
- glf, UDP-galactopyranose mutase: weak evidence
- Rv3840, transcriptional regulator: weak evidence
- accD6, acetyl-/propionyl-CoA carboxylase subunit beta: weak evidence
- mhpE, 4-hydroxy-2-oxovalerate aldolase MhpE: weak evidence
- Rv3844, transposase: weak evidence
- Rv0219, transmembrane protein: weak evidence
- Rv0218, transmembrane protein: weak evidence
- Rv1356c, hypothetical protein: weak evidence
- vapB8, antitoxin VapB8: weak evidence
- lprD, lipoprotein LprD: weak evidence
- Rv0176, Mce associated transmembrane protein: weak evidence
- Rv0177, Mce associated protein: weak evidence
- Rv1588c, hypothetical protein: weak evidence
- Rv1482c, hypothetical protein: weak evidence
- Rv0749A, hypothetical protein: weak evidence
- moaC1, cyclic pyranopterin monophosphate synthase accessory protein: weak evidence
- Rv1961, hypothetical protein: weak evidence
- Rv0771, 4-carboxymuconolactone decarboxylase: weak evidence
- mku, non-homologous end joining protein Ku: weak evidence
- Rv2119, hypothetical protein: weak evidence
- Rv1116, hypothetical protein: weak evidence
- polA, DNA polymerase I: weak evidence
- Rv1374c, hypothetical protein: weak evidence
- Rv0461, transmembrane protein: weak evidence
- Rv1503c, pseudo: weak evidence
- Rv2401, hypothetical protein: weak evidence
- Rv2293c, hypothetical protein: weak evidence
- Rv0488, amino-acid transporter: weak evidence
- esxL, ESAT-6 like protein EsxL: weak evidence
- infB, translation initiation factor IF-2: weak evidence
- Rv0961, integral membrane protein: weak evidence
- esxQ, ESAT-6 like protein EsxQ: weak evidence
- Rv0157A, hypothetical protein: weak evidence
- Rv3269, hypothetical protein: weak evidence
- secBL, SecB-like chaperone: weak evidence
- Rv2307B, glycine-rich protein: weak evidence
- erp, cell surface protein: weak evidence
- mmaA4, hydroxymycolate synthase MmaA4: weak evidence
- Rv1804c, hypothetical protein: weak evidence
- Rv2617c, transmembrane protein: weak evidence
- PE7, PE family protein PE7: weak evidence
- Rv3706c, proline-rich protein: weak evidence
- Rv0499, hypothetical protein: weak evidence
- Rv2798c, hypothetical protein: weak evidence
- Rv1823, hypothetical protein: weak evidence
- Rv1265, hypothetical protein: weak evidence
- fabD, malonyl CoA-acyl carrier protein transacylase: weak evidence
- mazF1, toxin MazF1: weak evidence
- Rv0954, transmembrane protein: weak evidence
- purH, bifunctional phosphoribosylaminoimidazolecarboxamide formyltransferase/inosinemonophosphate cyclohydrolase: weak evidence
- Rv3008, hypothetical protein: weak evidence
- qcrC, ubiquinol-cytochrome C reductase cytochrome subunit C: weak evidence
- Rv0891c, hypothetical protein: weak evidence
- PE22, PE family protein PE22: weak evidence
- Rv3762c, hydrolase: weak evidence
- Rv0892, monooxygenase: weak evidence
- ppe61, PPE family protein PPE61: weak evidence
- moaR1, transcriptional regulator MoaR: weak evidence
- narU, nitrite extrusion protein NarU: weak evidence
- eccA2, ESX-2 secretion system protein EccA: weak evidence
- Rv1053c: weak evidence
- Rv2346c, ESAT-6 like protein EsxO: weak evidence
- pyrC, dihydroorotase: weak evidence
- wag31, cell wall synthesis protein Wag31: weak evidence
- cmaA2, cyclopropane mycolic acid synthase: weak evidence
- nrdF2, ribonucleoside-diphosphate reductase subunit beta NrdF2: weak evidence
- lsr2, iron-regulated H-NS-like protein: weak evidence
- Rv2577, hypothetical protein: weak evidence
- senX3, two component sensor histidine kinase SenX3: weak evidence
- PE19, PE family protein PE19: weak evidence
- PE17, PE family protein PE17: weak evidence
- Rv0552, hypothetical protein: weak evidence
- htpG, chaperone protein HtpG: weak evidence
- Rv0158, transcriptional regulator: weak evidence
